Pathway figure: NPRL2 Sensitizes Human Non-Small Cell Lung Cancer (NSCLC) Cells to Cisplatin Treatment by Regulating Key Components in the DNA Repair Pathway
Paper: NPRL2 Sensitizes Human Non-Small Cell Lung Cancer (NSCLC) Cells to Cisplatin Treatment by Regulating Key Components in the DNA Repair Pathway. Gitanjali Jayachandran, et al. PLoS One. 2010;5(8):e11994. PMC2916838, F8
Possible Homo sapiens genes, matched automatically to the figure's text: NPRL2, ATM, CDC25A, CDC25C

Caption: NPRL2+ cisplatin (cis-diamminedichloroplatinum (II) [CDDP]) treatment effector caspase, caspase-3, is activated and PARP is cleaved. Therefore, our result that the combination treatment of NPRL2 and CDDP activates a caspase cascade and hyperphosphorylates H2AX suggests that this combination treatment can strongly enhance the apoptotic pathway. Adding NPRL2 treatment to CDDP significantly enhanced Chk2 and Chk1 kinase activity, and NPRL2+ CDDP treatment remarkably degraded the interaction of Cdc2 and cyclin B1, leading to the inactivation of the Cdc2/cyclin B1 complex and arrest in G2/M. The cells arrested at the G2/M phase ultimately promote apoptosis with characteristic nuclear fragmentation. This combination treatment strongly inactivates Cdc25A and Cdc25C, and phospho-Cdc2 (Tyr-15), an inactivated type of Cdc2, is clearly increased in NPRL2+ CDDP treatment.
